MNXR166590: reaction in the MetaNetX namespace

Reaction: UMP + alpha-D-galactose 1-phosphate + 2 H(+) = UDP-alpha-D-glucose + H2O
Mass and charge balanced.

The same reaction in each source database:
- Rhea 29551: UDP-alpha-D-glucose + H2O = alpha-D-galactose 1-phosphate + UMP + 2 H(+)
